Thiamine diphosphate biosynthesis in Agrobacterium fabrum (strain C58 / ATCC 33970) (Agrobacterium tumefaciens (strain C58))

Class: Cofactor biosynthesis

Member: Phosphomethylpyrimidine synthase, gene thiC (Atu2569), UniProt Q8UCC9, EC 4.1.99.17
  5-amino-1-(5-phospho-beta-D-ribosyl)imidazole + S-adenosyl-L-methionine = 4-amino-2-methyl-5-(phosphooxymethyl)pyrimidine + CO + 5'-deoxyadenosine + formate + L-methionine + 3 H(+) [RHEA:24840]
  Cofactors: [4Fe-4S] cluster
  Function: Catalyzes the synthesis of the hydroxymethylpyrimidine phosphate (HMP-P) moiety of thiamine from aminoimidazole ribotide (AIR) in a radical S-adenosyl-L-methionine (SAM)-dependent reaction.
  Evidence for the pathway: by sequence model
Member: Thiazole synthase, gene thiG (Atu2566), UniProt Q8UCD2, EC 2.8.1.10
  [ThiS sulfur-carrier protein]-C-terminal-Gly-aminoethanethioate + 2-iminoacetate + 1-deoxy-D-xylulose 5-phosphate = [ThiS sulfur-carrier protein]-C-terminal Gly-Gly + 2-[(2R,5Z)-2-carboxy-4-methylthiazol-5(2H)-ylidene]ethyl phosphate + 2 H2O + H(+) [RHEA:26297]
  Location: Cytoplasm
  Evidence for the pathway: by sequence model

Sub-pathway: 4-methyl-5-(2-phosphoethyl)-thiazole from 5-(2-hydroxyethyl)-4-methylthiazole
Step 1 of 1: Probable hydroxyethylthiazole kinase, gene thiM (Atu3288), UniProt Q8UAS9, EC 2.7.1.50
  5-(2-hydroxyethyl)-4-methylthiazole + ATP = 4-methyl-5-(2-phosphooxyethyl)-thiazole + ADP + H(+) [RHEA:24212]
  Cofactors: Mg(2+)

Sub-pathway: thiamine phosphate from 4-amino-2-methyl-5-diphosphomethylpyrimidine and 4-methyl-5-(2-phosphoethyl)-thiazole
Step 1 of 1: Thiamine-phosphate synthase, gene thiE (Atu3289), UniProt Q8UAS8, EC 2.5.1.3
  2-[(2R,5Z)-2-carboxy-4-methylthiazol-5(2H)-ylidene]ethyl phosphate + 4-amino-2-methyl-5-(diphosphooxymethyl)pyrimidine + 2 H(+) = thiamine phosphate + CO2 + diphosphate [RHEA:47844]
  2-(2-carboxy-4-methylthiazol-5-yl)ethyl phosphate + 4-amino-2-methyl-5-(diphosphooxymethyl)pyrimidine + 2 H(+) = thiamine phosphate + CO2 + diphosphate [RHEA:47848]
  4-methyl-5-(2-phosphooxyethyl)-thiazole + 4-amino-2-methyl-5-(diphosphooxymethyl)pyrimidine + H(+) = thiamine phosphate + diphosphate [RHEA:22328]
  Cofactors: Mg(2+)
  Function: Condenses 4-methyl-5-(beta-hydroxyethyl)thiazole monophosphate (THZ-P) and 2-methyl-4-amino-5-hydroxymethyl pyrimidine pyrophosphate (HMP-PP) to form thiamine monophosphate (TMP).
  Evidence for the pathway: by sequence model
